A0A1B0GRL8
Organism: Mus musculus

Ligands in cell-cell communication lists:
- Slurp1 (Secreted Ly-6/uPAR-related protein 1): listed by OmniPath ligrecextra; PMID 29192197
- Slurp2 (Secreted Ly-6/uPAR domain-containing protein 2): listed by OmniPath ligrecextra